A KEGG ortholog group

Reactions catalysed
* CMP-N-acetylneuraminate + Lactosylceramide <=> CMP + GM3 (R05937)

Pathways
* Glycosphingolipid biosynthesis - ganglio series (map00604)
* Metabolic pathways (map01100)

Modules
* Glycosphingolipid biosynthesis, ganglio series, LacCer => GT3 (M00069)

Diseases
* Amish infantile epilepsy syndrome (H00996)

Functional classification
* KEGG Orthology (KO) > Brite Hierarchies > Protein families: metabolism > Glycosyltransferases
* Enzymes > 2. Transferases > 2.4  Glycosyltransferases > 2.4.3  Sialyltransferases > 2.4.3.9  lactosylceramide alpha-2,3-sialyltransferase
* Glycosyltransferases > Terminal extension > Sialyltransferase
* Glycosyltransferase reactions [br08203.html] > Sialyltransferase reactions

Name of this ortholog: lactosylceramide alpha-2,3-sialyltransferase (sialyltransferase 9)
KEGG ortholog K03370
Symbol: ST3GAL5
EC: 2.4.3.9

Genes in model organisms
* Homo sapiens (human): ST3GAL5
* Mus musculus (house mouse): St3gal5
* Rattus norvegicus (rat): St3gal5
* Danio rerio (zebrafish): st3gal5

Cross-references
* GO: 0047291
* CAZy: GT29

References
* Kono M et al. Molecular cloning and functional expression of a fifth-type alpha 2,3-sialyltransferase (mST3Gal V: GM3 synthase). Biochem Biophys Res Commun 253:170-5 (1998) PMID:9875239
